# TNPO1
Type: protein
Organism: Homo sapiens
Identifier: Q92973
Protein name: Transportin-1

Targets:
TNPO1 up-regulates the activity of FUS by relocalization. PMID 23056579
TNPO1 up-regulates the activity of HNRNPA1 by relocalization. PMID 29970603
TNPO1 up-regulates the activity of NUP153 by relocalization. PMID 29970603
TNPO1 up-regulates the activity of PER1 by relocalization. PMID 29377895